EC 4.1.1.112: oxaloacetate decarboxylase (BRENDA) (part 2 of 2)

Protein in Rattus norvegicus: rat [Wojtczak 1974, Dean 1973]
Natural substrates and products in Rattus norvegicus: oxaloacetate -> ? [Wojtczak 1974, Dean 1973]
Substrates and products in Rattus norvegicus: Oxaloacetate -> Pyruvate + CO2 (reaction mechanism) [Wojtczak 1974]; Oxaloacetate -> Pyruvate + CO2 [Dean 1973]
Metals and ions in Rattus norvegicus: Mg2+ (only cytoplasmic enzyme) [Dean 1973]; Mn2+ (only cytoplasmic enzyme) [Dean 1973]
Inhibitors (-) in Rattus norvegicus: p-chloromercuribenzoate (50% inhibition at 0.5 mM) [Wojtczak 1974]; Zn2+ (54% inhibition at 1.5 mM) [Wojtczak 1974]; citrate (50% inhibition of mitochondrial enzyme at 4.5 mM) [Dean 1973]; coenzyme A (50% inhibition of mitochondrial enzyme at 0.05 mM) [Dean 1973]; phosphoenolpyruvate (50% inhibition of mitochondrial enzyme at 28 mM) [Dean 1973]
Ki in Rattus norvegicus: 0.5 mM for p-chloromercuribenzoate [Wojtczak 1974]; 28 mM for phosphoenolpyruvate (mitochondrial enzyme) [Dean 1973]
KM in Rattus norvegicus: 0.55 mM for oxaloacetate [Wojtczak 1974]; 0.15 mM for oxaloacetate [Dean 1973]; 0.23 mM for oxaloacetate (mitochondrial enzyme) [Dean 1973]
Localisation in Rattus norvegicus: cytoplasm [Wojtczak 1974]; mitochondrion [Wojtczak 1974]; cytoplasm (differs from mitochondrial enzyme) [Dean 1973]; microsome [Dean 1973]; mitochondrion (differs from cytoplasmic enzyme) [Dean 1973]
Source tissue in Rattus norvegicus: brain [Wojtczak 1974]; kidney [Wojtczak 1974]; liver [Wojtczak 1974, Dean 1973]
pH optimum in Rattus norvegicus: 6.5-7.5 [Wojtczak 1974]; 5 (cytoplasmic enzyme) [Dean 1973]; 9.5 (mitochondrial enzyme) [Dean 1973]
pH range in Rattus norvegicus: 7-10 [Dean 1973]
Temperature optimum in Rattus norvegicus: 30 °C (enzyme assay at) [Wojtczak 1974, Dean 1973]
Purification in Rattus norvegicus: partial [Wojtczak 1974, Dean 1973]

Protein in Klebsiella pneumoniae: studied in [Wild 2003, Schmid 2002]
Natural substrates and products in Klebsiella pneumoniae: Oxaloacetate -> Pyruvate + CO2 (one Na+ is transported into the periplasm and one H+ is transported into the cytoplasm during the reaction) [Wild 2003]; Oxaloacetate -> Pyruvate + CO2 (two Na+ are transported into the periplasm and one H+ is transported into the cytoplasm during the reaction) [Schmid 2002]
Substrates and products in Klebsiella pneumoniae: Oxaloacetate -> Pyruvate + CO2 [Wild 2003, Schmid 2002]
Cofactors in Klebsiella pneumoniae: biotin (binds to the C-terminal domain of the alpha-subunit) [Wild 2003, Schmid 2002]
Metals and ions in Klebsiella pneumoniae: Zn2+ (binds to the gamma subunit) [Wild 2003, Schmid 2002]; Na+ (protects against tryptic digestion) [Schmid 2002]
Inhibitors (-) in Klebsiella pneumoniae: NaCl (almost complete inhibition at 0.4 M) [Schmid 2002]
Ki in Klebsiella pneumoniae: Ki-values given for inhibition with NaCl for all mutant enzymes at 3-4 different pH [Schmid 2002]; 198 mM for NaCl (wild type enzyme, pH 6.9) [Schmid 2002]
Localisation in Klebsiella pneumoniae: membrane (beta and gamma subunits are integral membrane proteins, alpha subunit is attached to the gamma subunit) [Wild 2003, Schmid 2002]
Variants in Klebsiella pneumoniae: A383C (beta subunit, very low activity, low activity after modification with 2-aminoethyl methanethiosulfonate) [Wild 2003]; G377C (beta subunit, no activity even after modification with 2-aminoethyl methanethiosulfonate) [Wild 2003]; G380C (beta subunit, very low activity, low activity after modification with 2-aminoethyl methanethiosulfonate) [Wild 2003]; several other mutant with reduced activity [Wild 2003]; R389C (beta subunit, increased pH-optimum, reduced activity, activity and pH-optimum can be restored to wild type value by modification with 2-aminoethyl methanethiosulfonate) [Wild 2003]; S382C (beta subunit, no activity even after modification with 2-aminoethyl methanethiosulfonate) [Wild 2003]; N373D (beta subunit, no protection against tryptic digestion by Na+) [Schmid 2002]; N373L (beta subunit, very low activity, no protection against tryptic digestion by Na+) [Schmid 2002]; R389A (beta subunit, significantly increased pH-optimum) [Schmid 2002]; R389D (beta subunit, very low activity) [Schmid 2002]; S382A (beta subunit, no activity below 20 mM Na+, active with 400 mM NaCl, no protection against tryptic digestion by Na+, no Na+ transport) [Schmid 2002]; S382D (beta subunit, very low activity) [Schmid 2002]; S382T (beta subunit, very low activity) [Schmid 2002]
Subunits in Klebsiella pneumoniae: trimer (alpha, beta, gamma) [Wild 2003, Schmid 2002]
pH optimum in Klebsiella pneumoniae: 6.25-6.75 (wild type enzyme) [Schmid 2002]; 7 (pH optimum at about pH 7 for all mutant enzymes except R389A) [Schmid 2002]; 9.2 (R389A mutant) [Schmid 2002]
Cloning in Klebsiella pneumoniae: expressed in Escherichia coli [Wild 2003, Schmid 2002]
Purification in Klebsiella pneumoniae: recombinant enzyme from Escherichia coli [Wild 2003, Schmid 2002]

Protein in Saccharolobus solfataricus: studied in [Guargliardi 1988]
Reaction and mechanism in Saccharolobus solfataricus: oxaloacetate = pyruvate + CO2 (pyruvate + CO2 = oxaloacetae) [Guargliardi 1988]
Natural substrates and products in Saccharolobus solfataricus: oxaloacetate -> ? [Guargliardi 1988]
Substrates and products in Saccharolobus solfataricus: Oxaloacetate -> Pyruvate + CO2 [Guargliardi 1988]; Pyruvate + CO2 -> Oxaloacetate [Guargliardi 1988]
Cofactors in Saccharolobus solfataricus: NAD+ (one pyridine nucleotide reduced for each pyruvate formed) [Guargliardi 1988]; NADP+ (one pyridine nucleotide reduced for each pyruvate formed) [Guargliardi 1988]
Metals and ions in Saccharolobus solfataricus: Mn2+ (required, can be substituted by Mg2+, Ca2+) [Guargliardi 1988]
Inhibitors (-) in Saccharolobus solfataricus: 5,5'-dithiobis(2-nitrobenzoate) [Guargliardi 1988]; citrate [Guargliardi 1988]; EDTA [Guargliardi 1988]; glycine-NaOH [Guargliardi 1988]; N-ethylmaleimide [Guargliardi 1988]; p-hydroxymercuribenzoate (partly prevented by NADP+) [Guargliardi 1988]; phosphate [Guargliardi 1988]
KM in Saccharolobus solfataricus: 1.7 mM for oxaloacetate [Guargliardi 1988]
Specific activity in Saccharolobus solfataricus: 2.3 µmol/min/mg [Guargliardi 1988]
Subunits in Saccharolobus solfataricus: dimer (2 * 49000, SDS-PAGE) [Guargliardi 1988]
Molecular weight in Saccharolobus solfataricus: 49000 Da (2 * 49000, SDS-PAGE) [Guargliardi 1988]; 105000 Da (gel filtration) [Guargliardi 1988]
pH optimum in Saccharolobus solfataricus: 7.6 [Guargliardi 1988]
pH range in Saccharolobus solfataricus: 4.5-9 [Guargliardi 1988]
Temperature optimum in Saccharolobus solfataricus: 85 °C [Guargliardi 1988]
Thermal stability in Saccharolobus solfataricus: 85 °C (half life for inacivation, 5 h) [Guargliardi 1988]

Protein in Sus scrofa: pig [Morinaga 1971]
Natural substrates and products in Sus scrofa: oxaloacetate -> ? [Morinaga 1971]
Substrates and products in Sus scrofa: Oxaloacetate -> Pyruvate + CO2 [Morinaga 1971]
Metals and ions in Sus scrofa: Co2+ (activates) [Morinaga 1971]; Mg2+ (activates) [Morinaga 1971]; Mn2+ (activates) [Morinaga 1971]; Ni2+ (activates) [Morinaga 1971]
Inhibitors (-) in Sus scrofa: Avidin (not) [Morinaga 1971]; citrate [Morinaga 1971]; Cu2+ [Morinaga 1971]; EDTA [Morinaga 1971]; Hg2+ [Morinaga 1971]; malonate [Morinaga 1971]; oxalate [Morinaga 1971]; p-chloromercuribenzoate [Morinaga 1971]
KM in Sus scrofa: 4.3 mM for oxaloacetate [Morinaga 1971]
Specific activity in Sus scrofa: 0.54 µmol/min/mg [Morinaga 1971]
Source tissue in Sus scrofa: cardiac muscle [Morinaga 1971]
pH optimum in Sus scrofa: 7 [Morinaga 1971]
pH range in Sus scrofa: 6-8 [Morinaga 1971]
Thermal stability in Sus scrofa: 55 °C (up to) [Morinaga 1971]

Protein in Komagataeibacter xylinus: studied in [Benziman 1978]
Natural substrates and products in Komagataeibacter xylinus: oxaloacetate -> ? [Benziman 1978]
Substrates and products in Komagataeibacter xylinus: Oxaloacetate -> Pyruvate + CO2 [Benziman 1978]
Cofactors in Komagataeibacter xylinus: NAD+ (reaction enhancement, allosteric effector) [Benziman 1978]; NADP+ (reaction enhancement) [Benziman 1978]
Metals and ions in Komagataeibacter xylinus: Mg2+ (Km: 1.2 mM, can be substituted by Mn2+) [Benziman 1978]; Mn2+ (can be substituted by Mg2+, Km: 0.08 mM) [Benziman 1978]
Inhibitors (-) in Komagataeibacter xylinus: acetate (competitive for oxaloacetate, Ki: 12 mM) [Benziman 1978]; EDTA (inhibition of residual activity without divalent metal ions) [Benziman 1978]; L-malate (competitive for oxaloacetate, Ki: 4.5 mM) [Benziman 1978]; Mn2+ (at concentrations higher than 0.4 mM) [Benziman 1978]; p-hydroxymercuribenzoate (complete inactivation after preincubation at 0.2 mM) [Benziman 1978]
KM in Komagataeibacter xylinus: positive cooperativity for oxaloacetate [Benziman 1978]; kinetic data [Benziman 1978]
Specific activity in Komagataeibacter xylinus: 360 µmol/min/mg [Benziman 1978]
Localisation in Komagataeibacter xylinus: cytoplasm [Benziman 1978]
pH optimum in Komagataeibacter xylinus: 6 (enzyme assay at) [Benziman 1978]
Temperature optimum in Komagataeibacter xylinus: 22 °C (enzyme assay at) [Benziman 1978]
Storage in Komagataeibacter xylinus: 4°C, glycerol, 2 months [Benziman 1978]

Protein in Veillonella parvula: studied in [Ng 1982]
Reaction and mechanism in Veillonella parvula: oxaloacetate = pyruvate + CO2 (Keq: 0.00213 1/mM, decarboxylation favored) [Ng 1982]; oxaloacetate = pyruvate + CO2 (pyruvate + CO2 = oxaloacetae) [Ng 1982]
Natural substrates and products in Veillonella parvula: oxaloacetate -> ? [Ng 1982]
Substrates and products in Veillonella parvula: Oxaloacetate -> Pyruvate + CO2 [Ng 1982]; Pyruvate + CO2 -> Oxaloacetate [Ng 1982]
Metals and ions in Veillonella parvula: Mg2+ (required, decarboxylation Km: 0.17 mM, carboxylation Km: 1.85 mM) [Ng 1982]; Mn2+ (required) [Ng 1982]
Inhibitors (-) in Veillonella parvula: ATP (carboxylation competitively inhibited, decarboxylation non-competitively, Ki: 2.2 mM, possibly involved in regulation) [Ng 1982]
KM in Veillonella parvula: 0.06 mM for oxaloacetate [Ng 1982]; 1 mM for CO2 [Ng 1982]; 3.3 mM for pyruvate [Ng 1982]
Specific activity in Veillonella parvula: 18.9 µmol/min/mg [Ng 1982]
pH optimum in Veillonella parvula: 7 (enzyme assay at) [Ng 1982]
Temperature optimum in Veillonella parvula: 37 °C (enzyme assay at) [Ng 1982]
Stability in Veillonella parvula: buffer-dependent, mercaptoethanol stabilises [Ng 1982]
Storage in Veillonella parvula: 4°C, phosphate buffer or arsenate buffer, pH 7, with mercaptoethanol, N2-atmosphere, 2 months [Ng 1982]

Protein in Zea mays: studied in [Trukhina 2002]
Natural substrates and products in Zea mays: Oxaloacetate -> Pyruvate + CO2 (one Na+ is transported into the periplasm and one H+ is transported into the cytoplasm during the reaction) [Trukhina 2002]
Substrates and products in Zea mays: Oxaloacetate -> Pyruvate + CO2 [Trukhina 2002]
Metals and ions in Zea mays: Mg2+ (inhibitory above 1 mM) [Trukhina 2002]; Mn2+ (inhibitory above 1 mM) [Trukhina 2002]
Activators (+) in Zea mays: EDTA (activating below 5 mM) [Trukhina 2002]; NaCl (highest activity with 1-1.4 mM) [Trukhina 2002]
Inhibitors (-) in Zea mays: ATP (complete inhibition at 8-9 mM) [Trukhina 2002]
KM in Zea mays: 0.03 mM for oxaloacetate (pH 7.1) [Trukhina 2002]
Specific activity in Zea mays: 3.15 µmol/min/mg (purified enzyme, pH 7.1) [Trukhina 2002]
Localisation in Zea mays: chloroplast (83% of activity) [Trukhina 2002]; mitochondrion (14% of activity) [Trukhina 2002]
Subunits in Zea mays: trimer (alpha, beta, gamma) [Trukhina 2002]
Molecular weight in Zea mays: 58000 Da (gel filtration) [Trukhina 2002]
pH optimum in Zea mays: 7.1 [Trukhina 2002]
pH range in Zea mays: 6-8.5 [Trukhina 2002]

Protein in Vibrio cholerae: oadB-2 (Q6A1F5), oadA-2 (Q6A1F6), oadG-2 (Q6A1F7), oadG-1 (Q6A1G0), VC_0551 (Q9KUH0), VC_0550 (Q9KUH1) (oadB-2 (Q6A1F5): oxaloacetate decarboxylase OAD-2, beta subunit; O395-N1; oadA-2 (Q6A1F6): oxaloacetate decarboxylase OAD-2, alpha subunit; O395-N1; oadG-2 (Q6A1F7): oxaloacetate decarboxylase OAD-2, gamma subunit; O395-N1; oadG-1 (Q6A1G0): oxaloacetate decarboxylase OAD-1, gamma subunit; O395-N1; VC_0551 (Q9KUH0): oxaloacetate decarboxylase OAD-1, beta subunit; O395-N1; VC_0550 (Q9KUH1): oxaloacetate decarboxylase OAD-1, alpha subunit; O395-N1) [Dahinden 2005a]
Natural substrates and products in Vibrio cholerae: after reconstitution into proteoliposomes, the enzyme acts as a Na+ pump [Dahinden 2005a]
Metals and ions in Vibrio cholerae: Na+ (dependent on) [Dahinden 2005a]
Inhibitors (-) in Vibrio cholerae: oxalate (half-maximal inhibition at 0.01 mM) [Dahinden 2005a]; oxomalonate (half-maximal inhibition at 0.2 mM) [Dahinden 2005a]
Source tissue in Vibrio cholerae: culture condition:anaerobically-grown cell (upon anaerobic growth of Vibrio cholerae on citrate, exclusivle the oad-2 gene is expressed) [Dahinden 2005a]
Subunits in Vibrio cholerae: tetramer (oxaloacetate decarboxylase OAD-2) [Dahinden 2005a]
Molecular weight in Vibrio cholerae: 570000 Da (oxaloacetate decarboxylase OAD-2, gel filtration) [Dahinden 2005a]
Cloning in Vibrio cholerae: expression in Escherichia coli [Dahinden 2005a]
Purification in Vibrio cholerae: enzyme from Vibrio cholerae and heterologously expressed enzyme [Dahinden 2005a]
Renaturation in Vibrio cholerae: heterologously expressed oxaloacetate decarboxylase OAD-2 [Dahinden 2005a]
Names used in Vibrio cholerae: OAD-1 [Dahinden 2005a]; OAD-2 [Dahinden 2005a]; oxaloacetate decarboxylase Na+ pump [Dahinden 2005a]; oxaloacetate decarboxylase OAD-1 [Dahinden 2005a]; oxaloacetate decarboxylase OAD-2 [Dahinden 2005a]

Protein in Klebsiella aerogenes: studied in [Lietzan 2014]
Reaction and mechanism in Klebsiella aerogenes: oxaloacetate = pyruvate + CO2 (catalytic mechanism, overview. Carboxybiotin transits to the membrane-bound beta-subunit where it is decarboxylated to biotin and CO2 in a reaction that consumes a periplasmic proton and is coupled to Na+ translocation from the cytoplasm to the periplasm. The reaction is initiated by the enzyme-catalyzed decarboxylation of oxaloacetate in the carboxyltransferase domain of the alpha-subunit, yielding pyruvate and carboxybiotin. Subsequently, the C-terminal biotin carboxyl carrier protein domain on the alpha-subunit translocates to the beta-subunit where its decarboxylation is coupled to Na+ translocation. The OADC pump is reversible: at high concentrations of extracellular Na+, the pump will couple the downhill movement of Na+ into the cytosol with the carboxylation of pyruvate, to form oxaloacetate) [Lietzan 2014]
Natural substrates and products in Klebsiella aerogenes: decarboxylation and sodium transport by the biotin-dependent oxaloacetate decarboxylase complex, overview [Lietzan 2014]; Oxaloacetate -> Pyruvate + CO2 [Lietzan 2014]
Cofactors in Klebsiella aerogenes: biotin (dependent on, the enzyme utilizes a carboxyltransferase domain to catalyze the biotin-dependent decarboxylation of oxaloacetate) [Lietzan 2014]
Metals and ions in Klebsiella aerogenes: Zn2+ (bound at the gamma-subunit, coordinated by several residues at the hydrophilic C-terminus) [Lietzan 2014]
Function in Klebsiella aerogenes: evolution (the enzyme belongs to the class II decarboxylases of the biotin-dependent enzyme family. Class II enzymes facilitate sodium transport from the cytoplasm to the periplasm in some archaea and anaerobic bacteria) [Lietzan 2014]; oxaloacetate decarboxylase complex structure, modeling, overview. The gamma-subunit is essential for the overall stability of the complex, and likely serves as an anchor to hold the alpha- and beta-subunits in place. The gamma-subunit significantly accelerates the rate of oxaloacetate decarboxylation in the alpha-subunit, which correlates with the coordination of a Zn2+ metal ion by several residues at the hydrophilic C-terminus. The 65 kDa hydrophilic alpha-subunit consists of an N-terminal carboxyltransferase domain connected to a C-terminal biotin carboxyl carrier protein domain. The 45 kDa beta-subunit is an integral membrane protein with nine transmembrane segments, which serves to couple the decarboxylation of carboxybiotin to the translocation of Na+ from the cytoplasm to the periplasm. The small 9 kDa gamma-subunit is an integral membrane protein with a single membrane-spanning helix at the N-terminus, followed by a hydrophilic C-terminal domain which interacts with the alpha-subunit. The gamma-subunit is essential for the overall stability of the complex, and likely serves as an anchor to hold the alpha- and beta-subunits in place [Lietzan 2014]; physiological function (the membrane-bound oxaloacetate decarboxylase complex of Klebsiella aerogenes catalyzes the biotin-dependent decarboxylation of oxaloacetate, while also serves as a primary Na+ pump. The enzyme complex plays an essential role in the citrate or tartrate fermentation pathways of certain archaea and bacteria, contributing to the generation of an electrochemical gradient of Na+ ions along with one mol of ATP per mol of citrate/tartrate. The resulting Na+ gradient is used to power the import of nutrients and the synthesis of ATP) [Lietzan 2014]
Localisation in Klebsiella aerogenes: membrane (membrane-bound oxaloacetate decarboxylase complex, the alpha-subunit is a peripheral membrane protein on the cytosolic side of the membrane, where it associates with beta- and gamma-subunits that are embedded in the membrane. The beta-subunit is an integral membrane protein with nine transmembrane segments. The small gamma-subunit is an integral membrane protein with a single membrane-spanning helix at the N-terminus) [Lietzan 2014]
Subunits in Klebsiella aerogenes: dimer (in the absence of beta- or alpha-subunits, the gamma-subunit forms a homodimer through a dimerization interface in the carboxyltransferase domain) [Lietzan 2014]; tetramer (the enzyme consists of alpha-, beta-, and gamma-subunits as well as a biotin carboxyl carrier protein domain. The 65 kDa hydrophilic alpha-subunit consists of an N-terminal carboxyltransferase domain connected to a C-terminal biotin carboxyl carrier protein domain. The 45 kDa beta-subunit is an integral membrane protein with nine transmembrane segments, which serves to couple the decarboxylation of carboxybiotin to the translocation of Na+ from the cytoplasm to the periplasm. The small 9 kDa gamma-subunit is an integral membrane protein with a single membrane-spanning helix at the N-terminus, followed by a hydrophilic C-terminal domain which interacts with the alpha-subunit. The gamma-subunit is essential for the overall stability of the complex, and likely serves as an anchor to hold the alpha- and beta-subunits in place) [Lietzan 2014]
Names used in Klebsiella aerogenes: OADC [Lietzan 2014]

Protein in Acetobacter aceti: studied in [Schwitzguebel 1980]
Natural substrates and products in Acetobacter aceti: oxaloacetate -> ? (high activity in ethanol- or acetate-grown bacteria) [Schwitzguebel 1980]
Substrates and products in Acetobacter aceti: Oxaloacetate -> Pyruvate + CO2 [Schwitzguebel 1980]
Cofactors in Acetobacter aceti: biotin (not) [Schwitzguebel 1980]
KM in Acetobacter aceti: 0.22 mM for oxaloacetate [Schwitzguebel 1980]
Localisation in Acetobacter aceti: cytoplasm [Schwitzguebel 1980]
Molecular weight in Acetobacter aceti: 80000 Da (gel filtration) [Schwitzguebel 1980]
pH optimum in Acetobacter aceti: 7.5 [Schwitzguebel 1980]
pH range in Acetobacter aceti: 6-9 [Schwitzguebel 1980]
Temperature optimum in Acetobacter aceti: 30 °C (enzyme assay at) [Schwitzguebel 1980]
Storage in Acetobacter aceti: 4°C, Tris-HCl buffer, pH 7.5, 2 month, 40% loss of activity [Schwitzguebel 1980]; frozen, Tris-HCl buffer, pH 7.5, 1 month, 25% loss of activity [Schwitzguebel 1980]

Protein in Helianthus annuus: sunflower [Ivanishchev 1993]
Natural substrates and products in Helianthus annuus: oxaloacetate -> ? [Ivanishchev 1993]
Substrates and products in Helianthus annuus: Oxaloacetate -> Pyruvate + CO2 [Ivanishchev 1993]
Inhibitors (-) in Helianthus annuus: ADP (Ki: 1.5 mM) [Ivanishchev 1993]; ATP (Ki: 1.5 mM) [Ivanishchev 1993]
Ki in Helianthus annuus: 1.5 mM for ATP [Ivanishchev 1993]; 1.5 mM for ADP [Ivanishchev 1993]
KM in Helianthus annuus: kinetic data [Ivanishchev 1993]
Localisation in Helianthus annuus: chloroplast [Ivanishchev 1993]
Source tissue in Helianthus annuus: leaf [Ivanishchev 1993]
pH optimum in Helianthus annuus: 6.5-7.5 [Ivanishchev 1993]

Protein in Micrococcus luteus: formerly Micrococcus lysodeiktikus [Herbert 1955, Jetten 1995]
Natural substrates and products in Micrococcus luteus: oxaloacetate -> ? [Herbert 1955, Jetten 1995]
Substrates and products in Micrococcus luteus: Oxaloacetate -> Pyruvate + CO2 [Herbert 1955, Jetten 1995]
Cofactors in Micrococcus luteus: biotin (not) [Herbert 1955, Jetten 1995]
Metals and ions in Micrococcus luteus: Cd2+ (activates) [Herbert 1955]; Co2+ (activates) [Herbert 1955]; Mn2+ [Herbert 1955, Jetten 1995]
Specific activity in Micrococcus luteus: 890 µmol/min/mg [Herbert 1955]
pH range in Micrococcus luteus: 3-6 [Herbert 1955]
pH stability in Micrococcus luteus: 3 [Herbert 1955]

Protein in Cavia aperea: guinea pig [Wojtczak 1974]
Natural substrates and products in Cavia aperea: oxaloacetate -> ? [Wojtczak 1974]
Substrates and products in Cavia aperea: Oxaloacetate -> Pyruvate + CO2 [Wojtczak 1974]
Inhibitors (-) in Cavia aperea: p-chloromercuribenzoate [Wojtczak 1974]
Localisation in Cavia aperea: cytoplasm [Wojtczak 1974]; mitochondrion [Wojtczak 1974]
Source tissue in Cavia aperea: liver [Wojtczak 1974]

Protein in Oryctolagus cuniculus: rabbit [Wojtczak 1974]
Natural substrates and products in Oryctolagus cuniculus: oxaloacetate -> ? [Wojtczak 1974]
Substrates and products in Oryctolagus cuniculus: Oxaloacetate -> Pyruvate + CO2 [Wojtczak 1974]
Inhibitors (-) in Oryctolagus cuniculus: p-chloromercuribenzoate [Wojtczak 1974]
Localisation in Oryctolagus cuniculus: cytoplasm [Wojtczak 1974]; mitochondrion [Wojtczak 1974]
Source tissue in Oryctolagus cuniculus: liver [Wojtczak 1974]

Protein in Azotobacter vinelandii: studied in [Jetten 1995]
Natural substrates and products in Azotobacter vinelandii: oxaloacetate -> ? [Jetten 1995]
Substrates and products in Azotobacter vinelandii: Oxaloacetate -> Pyruvate + CO2 [Jetten 1995]

Protein in Archaeoglobus fulgidus: studied in [Dahinden 2004]
Cloning in Archaeoglobus fulgidus: expression in Escherichia coli [Dahinden 2004]

Protein in Vibrio cholerae O395-N1: oadB-2 (Q6A1F5), oadA-2 (Q6A1F6), oadG-2 (Q6A1F7), oadG-1 (Q6A1G0), VC_0551 (Q9KUH0), VC_0550 (Q9KUH1) (oadB-2 (Q6A1F5): oxaloacetate decarboxylase OAD-2, beta subunit; O395-N1; oadA-2 (Q6A1F6): oxaloacetate decarboxylase OAD-2, alpha subunit; O395-N1; oadG-2 (Q6A1F7): oxaloacetate decarboxylase OAD-2, gamma subunit; O395-N1; oadG-1 (Q6A1G0): oxaloacetate decarboxylase OAD-1, gamma subunit; O395-N1; VC_0551 (Q9KUH0): oxaloacetate decarboxylase OAD-1, beta subunit; O395-N1; VC_0550 (Q9KUH1): oxaloacetate decarboxylase OAD-1, alpha subunit; O395-N1) [Dahinden 2005a]
Natural substrates and products in Vibrio cholerae O395-N1: after reconstitution into proteoliposomes, the enzyme acts as a Na+ pump [Dahinden 2005a]

Protein in Lactococcus lactis CRL264: CRL264 [Sender 2004]
Substrates and products in Lactococcus lactis CRL264: Oxaloacetate => Pyruvate + CO2 [Sender 2004]

Protein in Pseudomonas sp.: studied in [Kim 2006]
Substrates and products in Pseudomonas sp.: Oxaloacetate -> Pyruvate + CO2 [Kim 2006]

Protein in Enterococcus faecalis JH2-2: genes oadA, oadB, oadC, and oadD [Repizo 2013]
Natural substrates and products in Enterococcus faecalis JH2-2: Oxaloacetate -> Pyruvate + CO2 [Repizo 2013]

References:
[Ng 1982] Ng, S.K.; Wong, M.; Hamilton, I.R. Properties of oxaloacetate decarboxylase from veillonella parvula (1982), J. Bacteriol., 150, 1252-1258.
[Schwitzguebel 1980] Schwitzguebel, J.P.; Ettlinger, L. Oxaloacetate decarboxylase from Acetobacter aceti (1980), Arch. Microbiol., 124, 63-68.
[Benziman 1978] Benziman, M.; Russo, A.; Hochmann, S.; Weinhouse, H. Purification and regulatory properties of the oxaloacetate decarboxylase of Acetobacter xylinum (1978), J. Bacteriol., 134, 1-9.
[Wojtczak 1974] Wojtczak, A.B.; Walajtys, E. Mitochondrial oxaloacetate decarboxylase from rat liver (1974), Biochim. Biophys. Acta, 347, 168-182.
[Dean 1973] Dean, B.; Bartley, W. Oxaloacetate decarboxylases of rat liver (1973), Biochem. J., 135, 667-672.
[Morinaga 1971] Morinaga, T.; Shirakawa, M. Studies on oxalacetate carboxylase of pig heart muscle (1971), Agric. Biol. Chem., 35, 1166-1172.
[Herbert 1955] Herbert, D. Oxalacetic carboxylase of Micrococcus lysodeikticus (1955), Methods Enzymol., 1, 753-757.
[Ivanishchev 1993] Ivanishchev, V.V.; Kurganov, B.I. Investigation of properties of oxaloacetate decarboxylase from chloroplasts of sunflower leaves (1993), Biokhimiya, 58, 250-254.
[Jetten 1995] Jetten, M.S.M.; Sinskey, A.J. Purification and properties of oxaloacetate decarboxylase from Corynebacterium glutamicum (1995), Antonie van Leeuwenhoek, 67, 221-227.
[Guargliardi 1988] Guargliardi, A.; Moracci, M.; Manco, G.; Rossi, M.; Bartolucci, S. Oxalacetate decarboxylase and pyruvate carboxylase activities, and effect of sulfhydryl reagents in malic enzyme from Sulfolobus solfataricus (1988), Biochim. Biophys. Acta, 957, 301-311.
[Wild 2003] Wild, M.R.; Pos, K.M.; Dimroth, P. Site-directed sulfhydryl labeling of the oxaloacetate decarboxylase Na+ pump of Klebsiella pneumoniae: helix VIII comprises a portion of the sodium ion channel (2003), Biochemistry, 42, 11615-11624.
[Schmid 2002] Schmid, M.; Vorburger, T.; Pos, K.M.; Dimroth, P. Role of conserved residues within helices IV and VIII of the oxaloacetate decarboxylase beta subunit in the energy coupling mechanism of the Na+ pump (2002), Eur. J. Biochem., 269, 2997-3004.
[Trukhina 2002] Trukhina, Y.O.; Metalnikova, E.A.; Popov, V.N.; Eprintsev, A.T. Subcellular localization of oxaloacetate decarboxylase and its isolation from maize leaves (2002), Russ. J. Plant Physiol., 49, 635-640.
[Dahinden 2004] Dahinden, P.; Pos, K.M.; Taralczak, M.; Dimroth, P. Oxaloacetate decarboxylase of Archaeoglobus fulgidus: cloning of genes and expression in Escherichia coli (2004), Arch. Microbiol., 182, 414-420.
[Dahinden 2005a] Dahinden, P.; Auchli, Y.; Granjon, T.; Taralczak, M.; Wild, M.; Dimroth, P. Oxaloacetate decarboxylase of Vibrio cholerae: purification, characterization, and expression of the genes in Escherichia coli (2005), Arch. Microbiol., 183, 121-129.
[Sender 2004] Sender, P.D.; Martin, M.G.; Peiru, S.; Magni, C. Characterization of an oxaloacetate decarboxylase that belongs to the malic enzyme family (2004), FEBS Lett., 570, 217-222.
[Kim 2006] Kim, M. Determining citrate in fruit juices using a biosensor with citrate lyase and oxaloacetate decarboxylase in a flow injection analysis system (2006), Food Chem., 99, 851-857.
[Repizo 2013] Repizo, G.D.; Blancato, V.S.; Mortera, P.; Lolkema, J.S.; Magni, C. Biochemical and genetic characterization of the Enterococcus faecalis oxaloacetate decarboxylase complex (2013), Appl. Environ. Microbiol., 79, 2882-2890.
[Lietzan 2014] Lietzan, A.D.; St Maurice, M. Functionally diverse biotin-dependent enzymes with oxaloacetate decarboxylase activity (2014), Arch. Biochem. Biophys., 544, 75-86.